Automatic matches of the figure's words to Homo sapiens gene names (unchecked): ACLY, SLC16A1, MCAT, MCPH1, SLC9C1, CA9

Caption: Layout of the model of acidity control in tumor cells. A cell takes up from the environment nutrients and oxygen which are then converted by cell metabolism to lactic acid, and ATP. Lactic acid dissociates to lactate and ions, whereas reversibly hydrates to and . These chemical species diffuse through cell membranes () or are actively transported outside and eventually inside the cell by means of specific protein transporters. We consider monocarboxylate (MCT), sodium-hydrogen exchanger (NHE) and generic bicarbonate () transporters. We also model the activity of the membrane-bound enzyme Carbonic Anhydrase 9 (CA9). Chemical reactions are indicated by solid lines and the regulatory pathways by dashed lines. Proton concentrations inside and outside the cell are used to compute the intracellular () and the extracellular () pH. Detailed information on each pathway is given in the main text.
Paper: The control of acidity in tumor cells: a biophysical model. Nicola Piasentin, et al. Sci Rep. 2020;10:13613. PMC7423962, F1
Pathway figure: Layout of the model of acidity control in tumor cells
